DYRK1A (Homo sapiens): relations recorded in HumanCyc
The pairs below are inferred automatically from reactions and complexes. Any citations are for those, not for the pair itself.

DYRK1A catalyses a step that follows the step catalysed by OGA [PMID 11788610].
DYRK1A controls consumption of Protein serine.